Relations of Homo sapiens GLI4 in Comparative Toxicogenomics Database, through Pathway Commons

GLI4 is affected by 17beta-estradiol [PMID 31614463]; Aflatoxin B2 alpha [PMID 30157460]; Resveratrol [PMID 23557933]; acrylamide [PMID 32763439]; aflatoxin B1 [PMID 30157460]; aristolochic acid A [PMID 33212167]; benzo[a]pyrene [PMID 27901495]; bisphenol A [PMID 31601247]; diazinon [PMID 22964155].